Organism: Methanoculleus marisnigri (strain ATCC 35101 / DSM 1498 / JR1)

Sub-pathway: riboflavin from 2-hydroxy-3-oxobutyl phosphate and 5-amino-6-(D-ribitylamino)uracil
Step 1 of 2: 6,7-dimethyl-8-ribityllumazine synthase, gene ribH (Memar_0058), UniProt A3CRJ3, EC 2.5.1.78
  (2S)-2-hydroxy-3-oxobutyl phosphate + 5-amino-6-(D-ribitylamino)uracil = 6,7-dimethyl-8-(1-D-ribityl)lumazine + phosphate + 2 H2O + H(+) [RHEA:26152]
  Function: Catalyzes the formation of 6,7-dimethyl-8-ribityllumazine by condensation of 5-amino-6-(D-ribitylamino)uracil with 3,4-dihydroxy-2-butanone 4-phosphate. This is the penultimate step in the biosynthesis of riboflavin.
  Evidence for the pathway: by sequence model

Pathway: riboflavin biosynthesis (cofactor biosynthesis) in Methanoculleus marisnigri (strain ATCC 35101 / DSM 1498 / JR1).
